Organism: Homo sapiens

Regulation collected from pathway and interaction resources:
- PRKCD (Protein kinase C delta type) activates [this gene product] [HPRD, PhosphoSite, SIGNOR, iPTMnet, phosphoELM; PMID 10606530, 12144526, 12804574, 16397254]
- ILK (Scaffold protein ILK) activates [this gene product] [HPRD, Kinexus, NCI-PID, PhosphoNetworks, PhosphoSite, SIGNOR, Wang, iPTMnet, phosphoELM; PMID 12030846, 16397254, 12144526]
- ROCK2 (Rho-associated protein kinase 2) acts on [this gene product] [HPRD, PhosphoSite, SPIKE, iPTMnet, phosphoELM; PMID 17022978]
- Signalling regulators without a cited paper, each acts on [this gene product]: PRKCA [HPRD, PhosphoSite, iPTMnet, phosphoELM]
- Phosphorylation at Thr57 by ILK [HPRD, KEA, NCI-PID, PhosphoNetworks, PhosphoSite, SIGNOR, phosphoELM; PMID 12030846, 16397254, 12144526]; PRKCD [HPRD, PhosphoSite, SIGNOR, phosphoELM; PMID 10606530]; ROCK2 [HPRD, PhosphoSite, phosphoELM]; PRKCA [HPRD, PhosphoSite, phosphoELM]

Intercellular roles and location: intracellular
NetPath pathways: Epidermal growth factor receptor (EGFR)

Target: PPP1R14B
Identifier: Q96C90
Protein name: Protein phosphatase 1 regulatory subunit 14B